Reaction class: C4a-C8x:O4a+*-*+C8y:C2b-C8x; C6a-C8y:O6a+*-*+C8x:C2b+O6a-C8x+O1a
KEGG reaction class RC01307 (atom-type changes at the reaction centre, the different atoms and the matched atoms)

## Substrate-product pairs
Hydroquinone / cis,cis-4-Hydroxymuconic semialdehyde

## Reactions
Hydroquinone + Oxygen <=> cis,cis-4-Hydroxymuconic semialdehyde (R05246)

## Pathways
Chlorocyclohexane and chlorobenzene degradation (rn00361)
Microbial metabolism in diverse environments (rn01120)

## Orthologs
hydroquinone 1,2-dioxygenase [EC:1.13.11.66] (K15240)
